MNXR199523: isopentenyl phosphate kinase

Reaction: dimethylallyl phosphate (MNXM101100) + ATP (MNXM3) = dimethylallyl diphosphate (MNXM132) + ADP (MNXM40333)
Mass and charge balanced.
Compounds:
- dimethylallyl phosphate (MNXM101100; chebi:88052), C5H9O4P, charge -2, SMILES CC(C)=CCOP(=O)([O-])[O-]
- ATP (MNXM3; chebi:30616), C10H12N5O13P3, charge -4, SMILES NC1=NC=NC2=C1N=CN2[C@@H]1O[C@H](COP(=O)([O-])OP(=O)([O-])OP(=O)([O-])[O-])[C@@H](O)[C@H]1O
- dimethylallyl diphosphate (MNXM132; chebi:57623), C5H9O7P2, charge -3, SMILES CC(C)=CCOP(=O)([O-])OP(=O)([O-])[O-]
- ADP (MNXM40333; chebi:456216), C10H12N5O10P2, charge -3, SMILES NC1=NC=NC2=C1N=CN2[C@@H]1O[C@H](COP(=O)([O-])OP(=O)([O-])[O-])[C@@H](O)[C@H]1O
EC numbers: 2.7.4.26 (isopentenyl phosphate kinase)

The same reaction in each source database:
- MetaCyc RXN-22773: prenyl phosphate + ATP => prenyl diphosphate + ADP
